# Shank1
Organism: Mus musculus
Protein name: SH3 and multiple ankyrin repeat domains protein 1

Ligands in cell-cell communication lists:
1. Abca1 (Phospholipid-transporting ATPase ABCA1): listed by Baccin 2020, OmniPath ligrecextra; most lists have ligand and receptor the other way round; membrane ligand; curators' verdict: not expressed; PMID 16192279
2. Sstr2 (Somatostatin receptor type 2): listed by Baccin 2020, OmniPath ligrecextra; most lists have ligand and receptor the other way round; membrane ligand; curators' verdict: not expressed; PMID 10551867, 11087996